Regulon: NorR regulon
Species: Vibrio splendidus LGP32
Database: RegPrecise 3
Biological process: Nitrosative stress response
Effector: Nitric oxide
Regulator family: Fis
Regulog: NorR - Vibrionales
Regulator type: Transcription factor
Regulation mode: activator (repressor)
Size: 7 genes in 5 operons
Method: comparative genomics reconstruction; positions are relative to the first gene's start codon

Regulated operons:
Operon fpr-tehB
  Sites: AGATGTCATTTAGACACAA at -127 (score 5); CAAAGTCTATTTGACATCA at -103 (score 4.6)
  fpr (VS_II0152): Ferredoxin--NADP(+) reductase (EC 1.18.1.2)
  tehB (VS_II0151): tellurite resistance protein B
Operon nnrS
  Site: GTGTGTTTAATTGACACTT at -187 (score 4.8)
  nnrS (VS_2426): heme and Cu protein, response to NO
Operon hmp
  Sites: TGTTGTCTATATGACTGAA at -193 (score 4.5); ATTAGTCAATTTGACATGA at -52 (score 4.6)
  hmp (VS_II0564): Flavohemoprotein (Hemoglobin-like protein) (Flavohemoglobin) (Nitric oxide dioxygenase) (EC 1.14.12.17)
Operon norR2
  Sites: TTCAGTCATATAGACAACA at -175 (score 4.5); TTTAGTCAAAAAGACCTTT at -75 (score 4.3); TTATGTCATAAAGACTCTA at -53 (score 4.9)
  norR2 (VS_II0563): anaerobic nitric oxide reductase transcription regulator, Fis family
Operon norV-norW
  Sites: CTGAGTCATAAAGACACCT at -168 (score 4.4); TATTATCATTATGACTATT at -10 (score 4.8)
  norV (VS_II1439): Anaerobic nitric oxide reductase flavorubredoxin
  norW (VS_II1440): Nitric oxide reductase FlRd-NAD(+) reductase (EC 1.18.1.-)
